Organism: Homo sapiens

Regulation collected from pathway and interaction resources:
- Signalling regulators without a cited paper, each acts on [this gene product]: ATM [SPIKE]
- Signalling regulators without a cited paper, each activates [this gene product]: AURKB, CDK4, MARK2 [PhosphoNetworks, Wang]; CLK2, DYRK1B, FGFR2, NEK3, RPS6KA4, WEE1 [Wang]
- FOXP3 (Forkhead box protein P3) regulates transcription of [this gene product] [HTRIdb; PMID 20554955]
- Binding partners, no direction known: OIP5 [HINT, IntAct, Lit-BM-17; PMID 17199038, 28059702, 28377371, 33961781, 26186194]

Intercellular roles and location: intracellular

Target: MIS18BP1
Identifier: Q6P0N0
Protein name: Mis18-binding protein 1